MPO (Homo sapiens): relations recorded in PathBank
These relations were computed from reaction records, so a cited paper may support only one of the underlying steps.

MPO catalyses a step that follows the step catalysed by CYP3A4 [PMID 10994872, 21402134, 25061110, 25451576, 27485346, 31102647 and 2 more]; CYP3A5 [PMID 10994872, 21402134, 26302866, 31248982].